Organism: Homo sapiens
Source: UbiBrowser, known E3 ligase substrates

Substrates (1):
- PIAS1 (protein inhibitor of activated STAT 1): PMID 26157031

E3 family: HECT
E3 ubiquitin ligase: HECTD2 (HECT domain E3 ubiquitin protein ligase 2)
